EC 2.7.1.153: phosphatidylinositol-4,5-bisphosphate 3-kinase (BRENDA) (part 5 of 5)
Reaction: ATP + 1-phosphatidyl-1D-myo-inositol 4,5-bisphosphate = ADP + 1-phosphatidyl-1D-myo-inositol 3,4,5-trisphosphate

Somoza, J.R.; Koditek, D.; Villasenor, A.G.; Novikov, N.; Wong, M.H.; Liclican, A.; Xing, W.; Lagpacan, L.; Wang, R.; Schultz, B.E.; Papalia, G.A.; Samuel, D.; Lad, L.; McGrath, M.E. Structural, biochemical, and biophysical characterization of idelalisib binding to phosphoinositide 3-kinase delta (2015), J. Biol. Chem., 290, 8439-8446.
Organisms: Homo sapiens
Protein: PIK3CD (O00329) (isozyme PI3Kdelta)
Natural substrates and products: ATP + 1-phosphatidyl-1D-myo-inositol 4,5-bisphosphate -> ADP + 1-phosphatidyl-1D-myo-inositol 3,4,5-trisphosphate
Cofactors: ATP
Metals and ions: Mg2+ (required)
Inhibitors (-): idelalisib (5-fluoro-3-phenyl-2-[(1S)-1-(9H-purin-6-ylamino)propyl]quinazolin-4(3H)-one, a PI3Kdelta inhibitor used to treat hematological malignancies. The inhibitor idelalisib is selective, noncovalent, reversible, and ATP-competitive. The compound binds reversibly and noncovalently to the p110delta subunit of the kinase, analysis of binding interactions that confer the potency and selectivity of idelalisib, overview. Idelalisib is a propeller-shaped inhibitor)
pH optimum: 7.4 (assay at)
Temperature optimum: 25 °C (assay at)
Crystal structure: purified enzyme mutant, mixing of 25 nl 11 mg/ml protein with 0.9 mM inhibitor delalisib in 20 mM Tris, pH 7.2, 50 mM (NH4)2SO4, 1% v/v ethylene glycol, 1% w/v betaine, 300 mM CHAPS, and 5 mM TCEP, with 25 nl of reservoir solution containing 25% w/v PEG 3350, 0.1 M Bis-Tris, pH 6.5, microseeding in 480 nl of 2.5% w/v n-dodecyl-beta-D-maltoside, 300 nl of 20 mM ligand, and 0.12 ml of 12 mg/ml DELTAABD-p110delta in storage buffer 20 mM Tris, pH 7.2, 50 mM (NH4)2SO4, 1% v/v ethylene glycol, 1% w/v betaine, 300 nM CHAPS, and 5mM TCEP, X-ray diffraction structure determination and analysis at 2.4-2.5 A resolution
Cloning: coexpression of N-terminally His6-tagged p110 and nontagged p85 subunits in Spodoptera frugiperda Sf21 cells via baculovirus transfection method, recombinant expression of DELTAABC mutant p110delta with the iSH2 domain of p85alpha
Purification: recombinant N-terminally His6-tagged p110 and nontagged p85 subunits from Spodoptera frugiperda Sf21 cells by nickel affinity chromatography
Names used: PI3Kdelta

Thomas, D.; Powell, J.A.; Green, B.D.; Barry, E.F.; Ma, Y.; Woodcock, J.; Fitter, S.; Zannettino, A.C.; Pitson, S.M.; Hughes, T.P.; Lopez, A.F.; Shepherd, P.R.; Wei, A.H.; Ekert, P.G.; Guthridge, M.A. Protein kinase activity of phosphoinositide 3-kinase regulates cytokine-dependent cell survival (2013), PLoS Biol., 11, e1001515.
Organisms: Homo sapiens
Protein: PIK3CA (P42336) (isozyme PI3Kalpha)
Natural substrates and products: phosphoinositide 3-kinase (PI3K) is a dual specificity kinase that is able to phosphorylate both lipid and protein substrates. In addition to their lipid kinase activity, all members of the class 1 PI3K family also possess intrinsic protein kinase activity
Activators (+): physiological concentrations of cytokine in the picomolar range were sufficient for activating the protein kinase activity of PI3K leading to Ser585 phosphorylation and hemopoietic cell survival but did not activate PI3K lipid kinase signaling or promote proliferation
Inhibitors (-): blockade of PI3K lipid signaling by expression of the pleckstrin homology of Akt1; PIK-75 (a p110alpha-selective PI3K inhibitor); YM024 (a p110alpha-selective PI3K inhibitor)
Function: physiological function (phosphoinositide 3-kinase (PI3K) is a dual specificity kinase that is known to be involved in cell survival and malignant transformation, and it is able to phosphorylate both lipid and protein substrates. PI3K protein kinase activity can directly phosphorylate growth factor receptors on human hematopoietic (blood) cells to promote a survival-only response. The protein kinase activity but not the lipid kinase activity of PI3K promotes cytokine-mediated cell survival. The PI3K lipid kinase activity is not essential for regulating cell survival)
Source tissue: leukemia cell (primary human acute myeloid leukemia (AML) cells)
Variants: overexpression of the GFP-tagged PH domain of Akt1 blocks the binding of endogenous PH-domain proteins (such as Akt) to phosphatidyl inositol phosphates in the plasma membrane thereby abrogating PI3K lipid signaling but permitting PI3K protein kinase signaling
Names used: p110alpha; phosphoinositide 3-kinase; PI3K

Lacerda-Queiroz, N.; Brant, F.; Rodrigues, D.H.; Vago, J.P.; Rachid, M.A.; Sousa, L.P.; Teixeira, M.M.; Teixeira, A.L. Phosphatidylinositol 3-kinase gamma is required for the development of experimental cerebral malaria (2015), PLoS ONE, 10, e0119633.
Organisms: Mus musculus, Mus musculus C57BL/6
Protein: isozyme PI3Kgamma [Mus musculus, Mus musculus C57BL/6]
Inhibitors (-): AS605240 (a specific PI3Kgamma inhibitor, significantly delays lethality in Plasmodium berghei-infected wild-type micer) [Mus musculus]
Function: malfunction (Plasmodium berghei ANKA-infected PI3Kgamm knockout mice show greater survival despite similar parasitemia levels in comparison with infected wild-type mice. Histopathological analysis demonstrates reduced hemorrhage, leukocyte accumulation and vascular obstruction in the brain of infected PI3Kgamma null mice. PI3Kgamma deficiency also causes lower microglial activation and T cell cytotoxicity in the brain. On day 6 post-infection, CD3+/CD8+ T cells are significantly reduced in the brain of infected PI3Kgamma null mice when compared to infected wild-type mice and expression of CD44 in CD8+ T cell population in the brain tissue and levels of phospho-IkappaB-alpha in the whole brain are also markedly lower in infected PI3Kgamma null mice, phenotype, overview) [Mus musculus]; physiological function (phosphatidylinositol 3-kinase gamma is central in signaling diverse cellular functions. Relevance of isozyme PI3Kgamma for the outcome and the neuroinflammatory process triggered by Plasmodium berghei ANKA infection) [Mus musculus]
Source tissue: brain [Mus musculus]; T-lymphocyte [Mus musculus]
Variants: generation of PI3Kgamma-deficient mice [Mus musculus]
Names used: phosphatidylinositol 3-kinase gamma [Mus musculus]; PI3Kgamma [Mus musculus]

Li, D.; Yang, J.; Ma, H.; Sun, C.; Feng, R. Inositol polyphosphate-4-phosphatase type II and rucaparib treatment inhibit the growth of osteosarcoma cells dependent on phosphoinositide 3-kinase/protein kinase B pathway (2018), J. Cell. Biochem., 119, 9899-9909 .
Organisms: Homo sapiens
Natural substrates and products: ATP + 1-phosphatidyl-1D-myo-inositol 4,5-bisphosphate -> ADP + 1-phosphatidyl-1D-myo-inositol 3,4,5-trisphosphate
Cofactors: ATP
Metals and ions: Mg2+ (required)
Inhibitors (-): a combination of INPP4B overexpression and rucaparib blocks the PI3K/AKT signal pathway
Function: malfunction (a combination of INPP4B overexpression and rucaparib blocks the PI3K/AKT signal pathway); metabolism (inositol polyphosphate-4-phosphatase type II and rucaparib treatment inhibit the growth of osteosarcoma cells dependent on phosphoinositide 3-kinase/protein kinase B pathway, combined effects of INPP4B and rucaparib on cell cycle, apoptosis and phosphoinositide 3-kinase/protein kinase B (PI3K/AKT) signal pathway. INPP4B plays an important role in the development of tumors, which can maintain the balance of internal inositol phosphate, suppress the activation of phosphatidylinositol-4,5-bisphosphate 3-kinase (PI3K)/protein kinase B (AKT) signal pathway, and block cells malignant transformation)
Source tissue: osteosarcoma cell; SAOS-2 cell; U2-OS cell
Cloning: quantitative RT-PCR enzyme expression analysis
Names used: phosphatidylinositol-4,5-bisphosphate 3-kinase; phosphoinositide 3-kinase

Pridham, K.J.; Varghese, R.T.; Sheng, Z. The role of class IA phosphatidylinositol-4,5-bisphosphate 3-kinase catalytic subunits in glioblastoma (2017), Front. Oncol., 7, 312 .
Organisms: Homo sapiens
Protein: PIK3CA (P42336), PIK3CB (P42338), PIK3CG (P48736), PIK3CD (O00329) (subunits PIK3CA/p110alpha, PIK3CB/p110beta, PIK3CG/p110gamma, and PIK3CD/p110delta)
Natural substrates and products: ATP + 1-phosphatidyl-1D-myo-inositol 4,5-bisphosphate -> ADP + 1-phosphatidyl-1D-myo-inositol 3,4,5-trisphosphate
Cofactors: ATP
Metals and ions: Mg2+ (required)
Activators (+): receptor tyrosine kinases (RTKs) or G protein-coupled receptors (GPCRs) selectively activates PIK3CB/p110beta (but not PIK3CA/p110alpha or PIK3CD/p110delta), leading to production of phosphatidylinositol-3,4,5-triphosphate (PIP3) and subsequent phosphorylation of AKT
Inhibitors (-): BEZ235; BKM120; BYL719 (a p110alpha-specific inhibitor, BYL719 fails to display selective growth inhibition in p110alphahigh cells); GDC-0491; GSK2636771 (a p110beta-specific inhibitor); HS173 (a p110alpha-specific inhibitor); idelalisib (CAL-101, a p110delta inhibitor); MLN1117 (a p110alpha-specific inhibitor); p110alpha-specific inhibitors (PIK75, BYL719, MLN1117, and HS173) are significantly toxic to astrocytes. The p110beta inhibitor TGX-221 and GSK2636771 mitigate the proliferation of p110betahigh U87MG and SF295 cells while having no effect on p110betalow A172 and LN229 cells; PIK75 (p110alpha inhibitor PIK75 shows a strong cytotoxicity to all glioblastoma cell lines tested); TGX-221 (a p110beta-specific inhibitor); XL147; XL765
Function: evolution (class I PI3K genes control the activity of PI3K/AKT signaling and are often genetically altered in glioblastoma. Class II PI3K genes are implicated in regulating angiogenesis and cilium function. Class III PI3K genes are primarily involved in the regulation of autophagy. Compared to other class IA PI3K isoforms, PIK3CB is the only PI3K catalytic subunit that showed a strong association with recurrence rate, risk, and prognosis); malfunction (PIK3CA subunit mutations have no correlation with recurrence rate of glioblastoma. Knockdown of PIK3CA/p110alpha in a panel of glioblastoma cell lines shows that loss of PIK3CA/p110alpha fails to both inactivate AKT and block the survival of A172, U87MG, SF295, and U251 glioblastoma cells. Compared to PIK3CA, oncogenic PIK3CB mutations are rare in glioblastoma. Knockdown or inhibitors of PIK3CD/p110delta fails to inhibit AKT and cell viability); metabolism (PIK3CB/p110beta-dictated survival pathway in glioblastoma, overview); the class IA PI3K gene family consists of three highly homologous catalytic subunits PIK3CA, PIK3CB, and PIK3CD (PI3K catalytic subunit alpha, beta, and delta) that encode p110alpha, p110beta, and p110delta, respectively. These subunits form a complex with any of five regulatory subunits p85alpha, p55alpha (a splicing variant of p85alpha), p50alpha (a splicing variant of p85alpha), p85beta, and p55gamma, encoded by PIK3R1, PIK3R2, and PIK3R3 (PI3K regulatory subunit 1, 2, and 3), respectively. Class IB PI3K is composed of one catalytic subunit p110gamma encoded by PIK3CG (PI3K catalytic subunit gamma)and two regulatory subunits: p101 encoded by PIK3R5 (PI3K regulatory subunit 5) and p87 (also known as p84 or p87PIKAP) encoded by PIK3R6 (PI3K regulatory subunit 6). The amino acid K342 in wild-type p110beta exhibits structural changes (i.e. disrupted interactions between p110beta and its regulatory partner p85), which endows p110beta with an unusually high transformation potential similar to the oncogenic p110alpha mutant p110alpha-N345K; physiological function (phosphatidylinositol-4,5-bisphosphate 3-kinase (PI3K) plays a critical role in the pathogenesis of cancer including glioblastoma, the most common and aggressive form of brain cancer. Analysis of the role of class IA PI3K catalytic subunits in glioblastoma, overview. siRNAs or shRNAs of PIK3CB, but not shRNAs of PIK3CA, inhibits the growth of U-87MG cells. Subunit PIK3CD/p110beta plays a dispensable role in the disease progression of glioblastoma. Receptor tyrosine kinases (RTKs) or G protein-coupled receptors (GPCRs) selectively activates PIK3CB/p110beta (but not PIK3CA/p110alpha or PIK3CD/p110delta), leading to production of phosphatidylinositol-3,4,5-triphosphate (PIP3) and subsequent phosphorylation of AKT. Divergent roles of class I PI3K genes in normal and malignant tissues, overview)
Source tissue: astrocyte; brain; glioblastoma cell; U-87MG cell
Variants: knockdown of PIK3CA/p110alpha in a panel of glioblastoma cell lines; N345K (a naturally occuring oncogenic p110alpha mutant)
Subunits: the class IA PI3K gene family consists of three highly homologous catalytic subunits PIK3CA, PIK3CB, and PIK3CD (PI3K catalytic subunit alpha, beta, and delta) that encode p110alpha, p110beta, and p110delta, respectively. These subunits form a complex with any of five regulatory subunits p85alpha, p55alpha (a splicing variant of p85alpha), p50alpha (a splicing variant of p85alpha), p85beta, and p55gamma, encoded by PIK3R1, PIK3R2, and PIK3R3 (PI3K regulatory subunit 1, 2, and 3), respectively. Class IB PI3K is composed of one catalytic subunit p110gamma encoded by PIK3CG (PI3K catalytic subunit gamma) and two regulatory subunits: p101 encoded by PIK3R5 (PI3K regulatory subunit 5) and p87 (also known as p84 or p87PIKAP) encoded by PIK3R6 (PI3K regulatory subunit 6). PI3K catalytic subunits (PIK3CA/p110alpha, PIK3CB/p110beta, PIK3CD/p110delta, and PIK3CG/p110gamma) are not functionally redundant
Names used: class IA phosphatidylinositol-4,5-bisphosphate 3-kinase; PI3K

Bhattacharya, S.; McElhanon, K.E.; Gushchina, L.V.; Weisleder, N. Role of phosphatidylinositol-4,5-bisphosphate 3-kinase signaling in vesicular trafficking (2016), Life Sci., 167, 39-45 .
Organisms: Homo sapiens
Protein: PIK3CA (P42336), PIK3CB (P42338), PIK3CG (P48736), PIK3CD (O00329) (subunits PIK3CA/p110alpha, PIK3CB/p110beta, PIK3CG/p110gamma, and PIK3CD/p110delta)
Natural substrates and products: ATP + 1-phosphatidyl-1D-myo-inositol 4,5-bisphosphate -> ADP + 1-phosphatidyl-1D-myo-inositol 3,4,5-trisphosphate
Cofactors: ATP
Metals and ions: Mg2+ (required)
Activators (+): Insulin
Inhibitors (-): Wortmannin (a PI3K inhibitor)
Function: malfunction (treatment of cells with the PI3K inhibitor wortmannin, significantly attenuates GLUT4 exocytosis. Cellular deficiency of insulin signaling machineries dampens the expression of the insulin signaling proteins and obliterates downstream signaling mediated through the PI3K pathway); metabolism (analysis of the PI3K signaling cascade, overview); physiological function (phosphatidylinositol-4,5-bisphosphate 3-kinases (PI3Ks) are regulatory enzymes involved in the generation of lipid species that modulate cellular signaling pathways through downstream effectors to influence a variety of cellular functions. Stimulation of PI3K can enhance lysosomal trafficking events to the plasma membrane. Insulin-induced activation of PI3K alters glucose transporter GLUT4 recycling, positive regulatory role for PI3K pathway in the GLUT4 receptor recycling process. PI3K demonstrates both positive and negative regulation of insulin release. The p110gamma subunit of type I PI3K is required to maintain a ready pool of insulin loaded vesicles for the recruitment of insulin granules in the islet beta-cells for release upon exocytic stimulation. PI3K C2alpha, a class II PI3K isoform, exerts signaling effects on insulin secretion from pancreatic beta-cells by promoting insulin loaded granules in insulinoma cells. PI3K is also known to contribute to glucose homeostasis by regulating beta-cell gene expression)
Localisation: lysosome; vesicle
Source tissue: hepatocyte; pancreas; pancreatic beta cell
Names used: phosphatidylinositol-4,5-bisphosphate 3-kinase; PIK3

Denorme, P.; Morren, M.A.; Hollants, S.; Spaepen, M.; Suaer, K.; Zutterman, N.; Labarque, V.; Legius, E.; Brems, H. Phosphatidylinositol-4,5-bisphosphate 3-kinase catalytic subunit alpha (PIK3CA)-related overgrowth spectrum A brief report (2018), Pediatr. Dermatol., 35, e186-e188 .
Organisms: Homo sapiens
Protein: PIK3CA (P42336) (subunits PIK3CA/p110alpha)
Cofactors: ATP
Metals and ions: Mg2+ (required)
Function: malfunction (a patient with a somatic gain of function PIK3CA-mutation (a pathogenic heterozygous missense mutation in PIK3CA) shows extensive multisystem overgrowth, clinical diversity of the PIK3CA-related overgrowth spectrum (PROS), phenotype, overview. The patient has overlapping features of congenital lipomatous overgrowth vascular malformations epidermal nevi and skeletal abnormalities (CLOVES) syndrome and megalencephaly-capillary malformation polymicrogyria (MCAP) syndrome)
Variants: somatic gain of function PIK3CA-mutation due to a pathogenic heterozygous missense mutation in PIK3CA, phenotype, overview
Names used: PIK3CA